9-Fluorenol (cpd04101) in ModelSEED biochemistry

formula C13H10O, charge 0, mass 182.0; SMILES OC1c2ccccc2-c2ccccc21; InChIKey AFMVESZOYKHDBJ-UHFFFAOYSA-N

Synonyms: 9-Hydroxyfluorene; 9-hydroxyfluorene; 9H-fluoren-9-ol; Diphenylene carbinol; Fluoren-9-ol; fluoren-9-ol; fluorenol

KEGG C06711; MetaCyc 9FLUORENOL; ChEBI 16904

Formed in:
- 2 NADH + O2 + 2 Fluorene => 2 NAD + 2 H+ + 2 9-Fluorenol (rxn03722, EC 1.14.12.12)
- O2 + 2 H+ + Fluorene + 2 e- <=> H2O + 9-Fluorenol (rxn06925, EC 1.14.-.-)
- NADH + O2 + H+ + Fluorene => H2O + NAD + 9-Fluorenol (rxn11654, EC 1.14.-.-, 1.14.12.-)
- O2 + 2 H+ + Fluorene => H2O + 9-Fluorenol (rxn31474)
Consumed in:
- NAD + 9-Fluorenol <=> NADH + H+ + 9-Fluorenone (rxn03651, EC 1.1.1.256)
- NADP + 9-Fluorenol <=> NADPH + H+ + 9-Fluorenone (rxn03652, EC 1.1.1.256)
- 9-Fluorenol + 2 NAD-P-OR-NOP <=> 9-Fluorenone + 2 NADH-P-OR-NOP (rxn19019, EC 1.1.1.256)
- 2 NADP + 9-Fluorenol <=> 2 NADPH + 9-Fluorenone (rxn35681, EC 1.1.1.256)
- 2 NAD + 9-Fluorenol <=> 2 NADH + 9-Fluorenone (rxn35682, EC 1.1.1.256)
- 9-Fluorenol + NAD-P-OR-NOP <=> H+ + 9-Fluorenone + NADH-P-OR-NOP (rxn45333, EC 1.1.1.256)